# CUT homeobox
Organism: Homo sapiens
Source: UniProt family, family

Members (7):
1. CUX1, CUX2, ONECUT1, ONECUT2, ONECUT3, SATB1, SATB2